methionine adenosyltransferase
Rhea reaction RHEA:21080 (part 1 of 3)

Enzyme classification: EC 2.5.1.6, methionine adenosyltransferase
Equation: L-methionine + ATP + H2O = S-adenosyl-L-methionine + phosphate + diphosphate
Left side:
- L-methionine [L-methionine zwitterion]: CHEBI:57844; formula C5H11NO2S, charge 0; SMILES CSCC[C@H]([NH3+])C(=O)[O-]
- ATP [ATP(4−)]: CHEBI:30616; formula C10H12N5O13P3, charge -4; SMILES Nc1ncnc2c1ncn2[C@@H]1O[C@H](COP(=O)([O-])OP(=O)([O-])OP(=O)([O-])[O-])[C@@H](O)[C@H]1O
- H2O [water]: CHEBI:15377; formula H2O, charge 0; SMILES O
Right side:
- S-adenosyl-L-methionine [S-adenosyl-L-methionine zwitterion]: CHEBI:59789; formula C15H23N6O5S, charge 1; SMILES C[S+](CC[C@H]([NH3+])C(=O)[O-])C[C@H]1O[C@@H](n2cnc3c(N)ncnc32)[C@H](O)[C@@H]1O
- phosphate [hydrogenphosphate]: CHEBI:43474; formula HO4P, charge -2; SMILES O=P([O-])([O-])O
- diphosphate [diphosphate(3−)]: CHEBI:33019; formula HO7P2, charge -3; SMILES O=P([O-])([O-])OP(=O)([O-])O
Reaction SMILES (left to right): CSCC[C@H]([NH3+])C(=O)[O-].NC1=NC=NC2=C1N=CN2[C@@H]1O[C@H](COP(=O)([O-])OP(=O)([O-])OP(=O)([O-])[O-])[C@@H](O)[C@H]1O.[H]O[H]>>C[S+](CC[C@H]([NH3+])C(=O)[O-])C[C@H]1O[C@@H](N2C=NC3=C2N=CN=C3N)[C@H](O)[C@@H]1O.O=P([O-])([O-])O.O=P([O-])([O-])OP(=O)([O-])O
Status: approved, chemically balanced.
Gene Ontology function: GO:0004478 methionine adenosyltransferase activity
Cross-references: M-CSA M0009; Reactome R-HSA-174391.3; Reactome R-HSA-5603114.2; EcoCyc S-ADENMETSYN-RXN; MetaCyc S-ADENMETSYN-RXN; KEGG R00177

Enzymes curated in Swiss-Prot (786 proteins, 734 organisms):
- Acacia koa (Koa tree): KSAMS, S-adenosylmethionine synthase (A0A9E8G339; physiological direction left-to-right; experimental; PMID:38631157)
- Arabidopsis thaliana (Mouse-ear cress): SAM2, S-adenosylmethionine synthase 2 (P17562; experimental; PMID:16365035); SAM1, S-adenosylmethionine synthase 1 (P23686; experimental; PMID:16365035); METK4, S-adenosylmethionine synthase 4 (Q9LUT2; by similarity); METK3, S-adenosylmethionine synthase 3 (Q9SJL8; experimental; PMID:16365035)
- Catharanthus roseus (Madagascar periwinkle) (Vinca rosea): SAMS1, S-adenosylmethionine synthase 1 (Q96551; experimental; PMID:9037140); SAMS2, S-adenosylmethionine synthase 2 (Q96552; experimental; PMID:9037140); SAMS3, S-adenosylmethionine synthase 3 (Q96553; experimental; PMID:9037140)
- Escherichia coli (strain K12): metK, S-adenosylmethionine synthase (P0A817; experimental; PMID:10551856, PMID:10660564, PMID:6251075, PMID:7629147, PMID:7629176, PMID:9753435)
- Homo sapiens (Human): MAT2A, S-adenosylmethionine synthase isoform type-2 (P31153; experimental; PMID:10644686, PMID:23189196, PMID:25075345); MAT1A, S-adenosylmethionine synthase isoform type-1 (Q00266; experimental; PMID:10677294)
- Leishmania infantum: METK, S-adenosylmethionine synthase (O43938; experimental; PMID:11698393)
- Methanocaldococcus jannaschii (strain ATCC 43067 / DSM 2661 / JAL-1 / JCM 10045 / NBRC 100440) (Methanococcus jannaschii): mat, S-adenosylmethionine synthase (Q58605; experimental; PMID:10660563)
- Mus musculus (Mouse): Mat2a, S-adenosylmethionine synthase isoform type-2 (Q3THS6; by similarity); Mat1a, S-adenosylmethionine synthase isoform type-1 (Q91X83; experimental; PMID:8314764)
- Neurospora crassa (strain ATCC 24698 / 74-OR23-1A / CBS 708.71 / DSM 1257 / FGSC 987): eth-1, S-adenosylmethionine synthase (P48466; experimental; PMID:8849888)
- Rattus norvegicus (Rat): Mat1a, S-adenosylmethionine synthase isoform type-1 (P13444; experimental; PMID:10873471, PMID:1517209, PMID:9755242); Mat2a, S-adenosylmethionine synthase isoform type-2 (P18298; by similarity)
- Schizosaccharomyces pombe (strain 972 / ATCC 24843) (Fission yeast): sam1, S-adenosylmethionine synthase (O60198; experimental; PMID:10620770)
- Acanthamoeba castellanii (Amoeba): metK, S-adenosylmethionine synthase (Q95032; by similarity)
- Acaryochloris marina (strain MBIC 11017): metK, S-adenosylmethionine synthase (B0CG96; by sequence model)
- Acetivibrio thermocellus (strain ATCC 27405 / DSM 1237 / JCM 9322 / NBRC 103400 / NCIMB 10682 / NRRL B-4536 / VPI 7372) (Clostridium thermocellum): metK, S-adenosylmethionine synthase (A3DHM4; by sequence model)
- Acholeplasma laidlawii (strain PG-8A): metK, S-adenosylmethionine synthase (A9NF20; by sequence model)
- Acidiphilium cryptum (strain JF-5): metK, S-adenosylmethionine synthase (A5FXD8; by sequence model)
- Acidithiobacillus ferrooxidans (strain ATCC 23270 / DSM 14882 / CIP 104768 / NCIMB 8455) (Ferrobacillus ferrooxidans (strain ATCC 23270)): metK, S-adenosylmethionine synthase (B7J551; by sequence model)
- Acidithiobacillus ferrooxidans (strain ATCC 53993 / BNL-5-31) (Leptospirillum ferrooxidans (ATCC 53993)): metK, S-adenosylmethionine synthase (B5EN11; by sequence model)
- Acidovorax ebreus (strain TPSY) (Diaphorobacter sp. (strain TPSY)): metK, S-adenosylmethionine synthase (B9MDD1; by sequence model)
- Acidovorax sp. (strain JS42): metK, S-adenosylmethionine synthase (A1W3X4; by sequence model)
- Acinetobacter baumannii (strain ACICU): metK, S-adenosylmethionine synthase (B2HYY9; by sequence model)
- Acinetobacter baumannii (strain ATCC 17978 / DSM 105126 / CIP 53.77 / LMG 1025 / NCDC KC755 / 5377): metK, S-adenosylmethionine synthase (A3M4V2; by sequence model)
- Acinetobacter baumannii (strain AYE): metK, S-adenosylmethionine synthase (B0VC98; by sequence model)
- Acinetobacter baumannii (strain SDF): metK, S-adenosylmethionine synthase (B0VR30; by sequence model)
- Acinetobacter baylyi (strain ATCC 33305 / BD413 / ADP1): metK, S-adenosylmethionine synthase (Q6FAQ6; by sequence model)
- Actinidia chinensis var. chinensis (Chinese soft-hair kiwi): SAM1, S-adenosylmethionine synthase 1 (P50301; by similarity); SAM2, S-adenosylmethionine synthase 2 (P50302; by similarity); SAM3, S-adenosylmethionine synthase 3 (P50303; by similarity)
- Actinobacillus pleuropneumoniae serotype 3 (strain JL03): metK, S-adenosylmethionine synthase (B0BQ17; by sequence model)
- Actinobacillus pleuropneumoniae serotype 5b (strain L20): metK, S-adenosylmethionine synthase (A3N186; by sequence model)
- Actinobacillus pleuropneumoniae serotype 7 (strain AP76): metK, S-adenosylmethionine synthase (B3H1W3; by sequence model)
- Actinobacillus succinogenes (strain ATCC 55618 / DSM 22257 / CCUG 43843 / 130Z): metK, S-adenosylmethionine synthase (A6VMK8; by sequence model)
- Aeropyrum pernix (strain ATCC 700893 / DSM 11879 / JCM 9820 / NBRC 100138 / K1): mat, S-adenosylmethionine synthase (Q9YBK2)
- Akkermansia muciniphila (strain ATCC BAA-835 / DSM 22959 / JCM 33894 / BCRC 81048 / CCUG 64013 / CIP 107961 / Muc): metK, S-adenosylmethionine synthase (B2UR09; by sequence model)
- Albidiferax ferrireducens (strain ATCC BAA-621 / DSM 15236 / T118) (Rhodoferax ferrireducens): metK, S-adenosylmethionine synthase (Q21RM4; by sequence model)
- Alcanivorax borkumensis (strain ATCC 700651 / DSM 11573 / NCIMB 13689 / SK2): metK, S-adenosylmethionine synthase (Q0VL83; by sequence model)
- Aliivibrio fischeri (strain ATCC 700601 / ES114) (Vibrio fischeri): metK, S-adenosylmethionine synthase (Q5E7R2; by sequence model)
- Aliivibrio fischeri (strain MJ11) (Vibrio fischeri): metK, S-adenosylmethionine synthase (B5F9T2; by sequence model)
- Aliivibrio salmonicida (strain LFI1238) (Vibrio salmonicida (strain LFI1238)): metK, S-adenosylmethionine synthase (B6EMV8; by sequence model)
- Alkalilimnicola ehrlichii (strain ATCC BAA-1101 / DSM 17681 / MLHE-1): metK, S-adenosylmethionine synthase (Q0A6D3; by sequence model)
- Alkaliphilus oremlandii (strain OhILAs) (Clostridium oremlandii (strain OhILAs)): metK, S-adenosylmethionine synthase (A8MJT0; by sequence model)
- Alteromonas mediterranea (strain DSM 17117 / CIP 110805 / LMG 28347 / Deep ecotype): metK, S-adenosylmethionine synthase (B4RWC7; by sequence model)
- Amoeba proteus (Amoeba) (Chaos diffluens): metK, S-adenosylmethionine synthase (O09486; by similarity)
- Anaeromyxobacter dehalogenans (strain 2CP-C): metK, S-adenosylmethionine synthase (Q2IM98; by sequence model)
- Anaeromyxobacter dehalogenans (strain ATCC BAA-258 / DSM 21875 / 2CP-1): metK, S-adenosylmethionine synthase (B8J8T3; by sequence model)
- Anaeromyxobacter sp. (strain Fw109-5): metK, S-adenosylmethionine synthase (A7H6N1; by sequence model)
- Anaeromyxobacter sp. (strain K): metK, S-adenosylmethionine synthase (B4ULF7; by sequence model)
- Aquifex aeolicus (strain VF5): metK, S-adenosylmethionine synthase (O67222; by sequence model); mat, Probable S-adenosylmethionine synthase (O67275)
- Archaeoglobus fulgidus (strain ATCC 49558 / DSM 4304 / JCM 9628 / NBRC 100126 / VC-16): mat, S-adenosylmethionine synthase (O30186)
- Aromatoleum aromaticum (strain DSM 19018 / LMG 30748 / EbN1) (Azoarcus sp. (strain EbN1)): metK, S-adenosylmethionine synthase (Q5P2V5; by sequence model)
- Ascobolus immersus: S-adenosylmethionine synthase (P50304; by similarity)
- Atriplex nummularia (Old man saltbush) (Atriplex johnstonii): SAMS3, S-adenosylmethionine synthase 3 (Q6F3F0; by similarity); SAMS4, S-adenosylmethionine synthase 4 (Q6F3F1; by similarity); SAMS2, S-adenosylmethionine synthase 2 (Q6F3F3; by similarity); SAMS1, S-adenosylmethionine synthase 1 (Q7XZR1; by similarity)
- Azoarcus olearius: metK, S-adenosylmethionine synthase (A1K301; by sequence model)
- Azobacteroides pseudotrichonymphae genomovar. CFP2: metK, S-adenosylmethionine synthase (B6YRP0; by sequence model)
- Azotobacter vinelandii (strain DJ / ATCC BAA-1303): metK, S-adenosylmethionine synthase (C1DKE3; by sequence model)
- Bacillus anthracis: metK, S-adenosylmethionine synthase (Q81KI0; by sequence model)
- Bacillus anthracis (strain A0248): metK, S-adenosylmethionine synthase (C3PCC4; by sequence model)
- Bacillus anthracis (strain CDC 684 / NRRL 3495): metK, S-adenosylmethionine synthase (C3LAZ9; by sequence model)
- Bacillus cereus (strain 03BB102): metK, S-adenosylmethionine synthase (C1EW36; by sequence model)
- Bacillus cereus (strain AH187): metK, S-adenosylmethionine synthase (B7HSV6; by sequence model)
- Bacillus cereus (strain AH820): metK, S-adenosylmethionine synthase (B7JT32; by sequence model)
- Bacillus cereus (strain ATCC 10987 / NRS 248): metK, S-adenosylmethionine synthase (Q72YV6; by sequence model)
- Bacillus cereus (strain ATCC 14579 / DSM 31 / CCUG 7414 / JCM 2152 / NBRC 15305 / NCIMB 9373 / NCTC 2599 / NRRL B-3711): metK, S-adenosylmethionine synthase (Q816Q8; by sequence model)
- Bacillus cereus (strain B4264): metK, S-adenosylmethionine synthase (B7H9C7; by sequence model)
- Bacillus cereus (strain G9842): metK, S-adenosylmethionine synthase (B7IL28; by sequence model)
- Bacillus cereus (strain Q1): metK, S-adenosylmethionine synthase (B9J265; by sequence model)
- Bacillus cereus (strain ZK / E33L): metK, S-adenosylmethionine synthase (Q632S5; by sequence model)
- Bacillus cytotoxicus (strain DSM 22905 / CIP 110041 / 391-98 / NVH 391-98): metK, S-adenosylmethionine synthase (A7GU40; by sequence model)
- Bacillus licheniformis (strain ATCC 14580 / DSM 13 / JCM 2505 / CCUG 7422 / NBRC 12200 / NCIMB 9375 / NCTC 10341 / NRRL NRS-1264 / Gibson 46): metK, S-adenosylmethionine synthase (Q65FV8; by sequence model)
- Bacillus mycoides (strain KBAB4) (Bacillus weihenstephanensis): metK, S-adenosylmethionine synthase (A9VLC6; by sequence model)
- Bacillus pumilus (strain SAFR-032): metK, S-adenosylmethionine synthase (A8FGH7; by sequence model)
- Bacillus subtilis (strain 168): metK, S-adenosylmethionine synthase (P54419; by sequence model)
- Bacillus thuringiensis (strain Al Hakam): metK, S-adenosylmethionine synthase (A0RJZ7; by sequence model)
- Bacillus thuringiensis subsp. konkukian (strain 97-27): metK, S-adenosylmethionine synthase (Q6HCB4; by sequence model)
- Bacillus velezensis (strain DSM 23117 / BGSC 10A6 / LMG 26770 / FZB42) (Bacillus amyloliquefaciens subsp. plantarum): metK, S-adenosylmethionine synthase (A7Z7Y9; by sequence model)
- Bacteroides fragilis (strain ATCC 25285 / DSM 2151 / CCUG 4856 / JCM 11019 / LMG 10263 / NCTC 9343 / Onslow / VPI 2553 / EN-2): metK, S-adenosylmethionine synthase (Q5LJ26; by sequence model)
- Bacteroides fragilis (strain YCH46): metK, S-adenosylmethionine synthase (Q650L4; by sequence model)
- Bacteroides thetaiotaomicron (strain ATCC 29148 / DSM 2079 / JCM 5827 / CCUG 10774 / NCTC 10582 / VPI-5482 / E50): metK, S-adenosylmethionine synthase (Q8A2T6; by sequence model)
- Baumannia cicadellinicola subsp. Homalodisca coagulata: metK, S-adenosylmethionine synthase (Q1LU70; by sequence model)
- Bdellovibrio bacteriovorus (strain ATCC 15356 / DSM 50701 / NCIMB 9529 / HD100): metK, S-adenosylmethionine synthase (Q6MPK2; by sequence model)
- Beta vulgaris (Sugar beet): SAMS2, S-adenosylmethionine synthase 2 (Q4H1G3; by similarity); SAMS1, S-adenosylmethionine synthase 1 (Q4H1G4; by similarity)
- Bifidobacterium adolescentis (strain ATCC 15703 / DSM 20083 / NCTC 11814 / E194a): metK, S-adenosylmethionine synthase (A1A0T9; by sequence model)
- Bifidobacterium animalis subsp. lactis (strain AD011): metK, S-adenosylmethionine synthase (B8DTW8; by sequence model)
- Bifidobacterium longum (strain DJO10A): metK, S-adenosylmethionine synthase (B3DRM6; by sequence model)
- Bifidobacterium longum (strain NCC 2705): metK, S-adenosylmethionine synthase (Q8G3H4; by sequence model)
- Bifidobacterium longum subsp. infantis (strain ATCC 15697 / DSM 20088 / JCM 1222 / NCTC 11817 / S12): metK, S-adenosylmethionine synthase (B7GUQ1; by sequence model)
- Blochmanniella floridana: metK, S-adenosylmethionine synthase (Q7VRG5; by sequence model)
- Blochmanniella pennsylvanica (strain BPEN): metK, S-adenosylmethionine synthase (Q493F2; by sequence model)
- Bordetella bronchiseptica (strain ATCC BAA-588 / NCTC 13252 / RB50) (Alcaligenes bronchisepticus): metK, S-adenosylmethionine synthase (Q7WQX8; by sequence model)
- Bordetella parapertussis (strain 12822 / ATCC BAA-587 / NCTC 13253): metK, S-adenosylmethionine synthase (Q7W200; by sequence model)
- Bordetella pertussis (strain Tohama I / ATCC BAA-589 / NCTC 13251): metK, S-adenosylmethionine synthase (Q7VUL5; by sequence model)
- Bordetella petrii (strain ATCC BAA-461 / DSM 12804 / CCUG 43448 / CIP 107267 / Se-1111R): metK, S-adenosylmethionine synthase (A9IH21; by sequence model)
- Borrelia garinii subsp. bavariensis (strain ATCC BAA-2496 / DSM 23469 / PBi) (Borreliella bavariensis): metK, S-adenosylmethionine synthase (Q661P3; by sequence model)
- Borreliella afzelii (strain PKo) (Borrelia afzelii): metK, S-adenosylmethionine synthase (Q0SND7; by sequence model)
- Borreliella burgdorferi (strain ATCC 35210 / DSM 4680 / CIP 102532 / B31) (Borrelia burgdorferi): metK, S-adenosylmethionine synthase (O50163; by sequence model)
- Borreliella burgdorferi (strain ZS7) (Borrelia burgdorferi): metK, S-adenosylmethionine synthase (B7J1U8; by sequence model)
- Bos taurus (Bovine): MAT1A, S-adenosylmethionine synthase isoform type-1 (Q2KJC6; by similarity)
- Brachyspira hyodysenteriae (strain ATCC 49526 / WA1): metK, S-adenosylmethionine synthase (C0QXK7; by sequence model)
- Bradyrhizobium diazoefficiens (strain JCM 10833 / BCRC 13528 / IAM 13628 / NBRC 14792 / USDA 110): metK, S-adenosylmethionine synthase (Q89HP5; by sequence model)
- Bradyrhizobium sp. (strain BTAi1 / ATCC BAA-1182): metK, S-adenosylmethionine synthase (A5ENA8; by sequence model)
- Bradyrhizobium sp. (strain ORS 278): metK, S-adenosylmethionine synthase (A4YYF1; by sequence model)
- Brassica juncea (Indian mustard) (Sinapis juncea): SAMS1, S-adenosylmethionine synthase 1 (P49611; by similarity); MSAMS5, S-adenosylmethionine synthase 5 (Q94FA4; by similarity); MSAMS4, S-adenosylmethionine synthase 4 (Q94FA5; by similarity); MSAMS3, S-adenosylmethionine synthase 3 (Q94FA6; by similarity); MSAMS2, S-adenosylmethionine synthase 2 (Q9FUZ1; by similarity)
- Brassica rapa subsp. pekinensis (Chinese cabbage) (Brassica pekinensis): SAMS, S-adenosylmethionine synthase (Q5DNB1; by similarity)
- Buchnera aphidicola subsp. Acyrthosiphon pisum (strain 5A): metK, S-adenosylmethionine synthase (B8D9I9; by sequence model)
- Buchnera aphidicola subsp. Acyrthosiphon pisum (strain APS) (Acyrthosiphon pisum symbiotic bacterium): metK, S-adenosylmethionine synthase (P57486; by sequence model)
- Buchnera aphidicola subsp. Acyrthosiphon pisum (strain Tuc7): metK, S-adenosylmethionine synthase (B8D7U1; by sequence model)
- Buchnera aphidicola subsp. Schizaphis graminum (strain Sg): metK, S-adenosylmethionine synthase (Q8K9E5; by sequence model)
- Burkholderia ambifaria (strain ATCC BAA-244 / DSM 16087 / CCUG 44356 / LMG 19182 / AMMD) (Burkholderia cepacia (strain AMMD)): metK, S-adenosylmethionine synthase (Q0BAY8; by sequence model)
- Burkholderia ambifaria (strain MC40-6): metK, S-adenosylmethionine synthase (B1YPQ4; by sequence model)
- Burkholderia cenocepacia (strain ATCC BAA-245 / DSM 16553 / LMG 16656 / NCTC 13227 / J2315 / CF5610) (Burkholderia cepacia (strain J2315)): metK, S-adenosylmethionine synthase (B4E800; by sequence model)
- Burkholderia cenocepacia (strain HI2424): metK, S-adenosylmethionine synthase (A0KBF2; by sequence model)
- Burkholderia lata (strain ATCC 17760 / DSM 23089 / LMG 22485 / NCIMB 9086 / R18194 / 383): metK, S-adenosylmethionine synthase (Q39BZ1; by sequence model)
- Burkholderia mallei (strain ATCC 23344): metK, S-adenosylmethionine synthase (Q62EZ1; by sequence model)
- Burkholderia mallei (strain NCTC 10229): metK, S-adenosylmethionine synthase (A2S860; by sequence model)
- Burkholderia mallei (strain NCTC 10247): metK, S-adenosylmethionine synthase (A3MRQ4; by sequence model)
- Burkholderia mallei (strain SAVP1): metK, S-adenosylmethionine synthase (A1V7L5; by sequence model)
- Burkholderia orbicola (strain AU 1054): metK, S-adenosylmethionine synthase (Q1BSN9; by sequence model)
- Burkholderia orbicola (strain MC0-3): metK, S-adenosylmethionine synthase (B1K0F2; by sequence model)
- Burkholderia pseudomallei (strain 1106a): metK, S-adenosylmethionine synthase (A3NQ73; by sequence model)
- Burkholderia pseudomallei (strain 1710b): metK, S-adenosylmethionine synthase (Q3JX94; by sequence model)
- Burkholderia pseudomallei (strain 668): metK, S-adenosylmethionine synthase (A3N4I1; by sequence model)
- Burkholderia pseudomallei (strain K96243): metK, S-adenosylmethionine synthase (Q63YH5; by sequence model)
- Burkholderia thailandensis (strain ATCC 700388 / DSM 13276 / CCUG 48851 / CIP 106301 / E264): metK, S-adenosylmethionine synthase (Q2T267; by sequence model)
- Burkholderia vietnamiensis (strain G4 / LMG 22486) (Burkholderia cepacia (strain R1808)): metK, S-adenosylmethionine synthase (A4JIQ4; by sequence model)
- Caenorhabditis elegans: sams-1, Probable S-adenosylmethionine synthase 1 (O17680; by similarity); sams-3, Probable S-adenosylmethionine synthase 3 (P50305; by similarity); sams-4, Probable S-adenosylmethionine synthase 4 (P50306; by similarity); sams-5, Probable S-adenosylmethionine synthase 5 (Q27522; by similarity)
- Caldanaerobacter subterraneus subsp. tengcongensis (strain DSM 15242 / JCM 11007 / NBRC 100824 / MB4) (Thermoanaerobacter tengcongensis): metK, S-adenosylmethionine synthase (Q8RCE4; by sequence model)
- Caldicellulosiruptor bescii (strain ATCC BAA-1888 / DSM 6725 / KCTC 15123 / Z-1320) (Anaerocellum thermophilum): metK, S-adenosylmethionine synthase (B9MQ10; by sequence model)
- Caldicellulosiruptor saccharolyticus (strain ATCC 43494 / DSM 8903 / Tp8T 6331): metK, S-adenosylmethionine synthase (A4XHT8; by sequence model)
- Caldivirga maquilingensis (strain ATCC 700844 / DSM 13496 / JCM 10307 / IC-167): mat, S-adenosylmethionine synthase (A8MD44; by sequence model)
- Camellia sinensis (Tea plant) (Thea sinensis): SAM, S-adenosylmethionine synthase (Q9LDQ7; by similarity)
- Carboxydothermus hydrogenoformans (strain ATCC BAA-161 / DSM 6008 / Z-2901): metK, S-adenosylmethionine synthase (Q3AFS4; by sequence model)
- Carica papaya (Papaya): SAMS, S-adenosylmethionine synthase (Q8GTL5; by similarity)
- Cellvibrio japonicus (strain Ueda107) (Pseudomonas fluorescens subsp. cellulosa): metK, S-adenosylmethionine synthase (B3PGF2; by sequence model)
- Cereibacter sphaeroides (strain ATCC 17023 / DSM 158 / JCM 6121 / CCUG 31486 / LMG 2827 / NBRC 12203 / NCIMB 8253 / ATH 2.4.1.) (Rhodobacter sphaeroides): metK, S-adenosylmethionine synthase (Q3IW86; by sequence model)
- Cereibacter sphaeroides (strain ATCC 17029 / ATH 2.4.9) (Rhodobacter sphaeroides): metK, S-adenosylmethionine synthase (A3PPW0; by sequence model)
- Chlamydomonas reinhardtii (Chlamydomonas smithii): METM, S-adenosylmethionine synthase (A8HYU5; by similarity)
- Chlorobaculum parvum (strain DSM 263 / NCIMB 8327) (Chlorobium vibrioforme subsp. thiosulfatophilum): metK, S-adenosylmethionine synthase (B3QMF6; by sequence model)
- Chlorobaculum tepidum (strain ATCC 49652 / DSM 12025 / NBRC 103806 / TLS) (Chlorobium tepidum): metK, S-adenosylmethionine synthase (Q8KEG7; by sequence model)
- Chlorobium chlorochromatii (strain CaD3): metK, S-adenosylmethionine synthase (Q3AQC3; by sequence model)
- Chlorobium limicola (strain DSM 245 / NBRC 103803 / 6330): metK, S-adenosylmethionine synthase (B3EDY2; by sequence model)
- Chlorobium luteolum (strain DSM 273 / BCRC 81028 / 2530) (Pelodictyon luteolum): metK, S-adenosylmethionine synthase (Q3B531; by sequence model)
- Chlorobium phaeobacteroides (strain DSM 266 / SMG 266 / 2430): metK, S-adenosylmethionine synthase (A1BEZ3; by sequence model)
- Chlorobium phaeovibrioides (strain DSM 265 / 1930) (Prosthecochloris vibrioformis (strain DSM 265)): metK, S-adenosylmethionine synthase (A4SF76; by sequence model)
- Chloroflexus aurantiacus (strain ATCC 29364 / DSM 637 / Y-400-fl): metK, S-adenosylmethionine synthase (B9LBJ9; by sequence model)
- Chloroflexus aurantiacus (strain ATCC 29366 / DSM 635 / J-10-fl): metK, S-adenosylmethionine synthase (A9WGQ3; by sequence model)
- Christiangramia forsetii (strain DSM 17595 / CGMCC 1.15422 / KT0803) (Gramella forsetii): metK, S-adenosylmethionine synthase (A0LY55; by sequence model)
- Chromobacterium violaceum (strain ATCC 12472 / DSM 30191 / JCM 1249 / CCUG 213 / NBRC 12614 / NCIMB 9131 / NCTC 9757 / MK): metK, S-adenosylmethionine synthase (Q7NZF9; by sequence model)
- Chromohalobacter israelensis (strain ATCC BAA-138 / DSM 3043 / CIP 106854 / NCIMB 13768 / 1H11) (Chromohalobacter salexigens): metK, S-adenosylmethionine synthase (Q1R0L1; by sequence model)
- Citrobacter koseri (strain ATCC BAA-895 / CDC 4225-83 / SGSC4696): metK, S-adenosylmethionine synthase (A8APG1; by sequence model)
- Clavibacter michiganensis subsp. michiganensis (strain NCPPB 382): metK, S-adenosylmethionine synthase (A5CRX0; by sequence model)
- Clavibacter sepedonicus (Clavibacter michiganensis subsp. sepedonicus): metK, S-adenosylmethionine synthase (B0REV4; by sequence model)
- Clostridioides difficile (strain 630) (Peptoclostridium difficile): metK, S-adenosylmethionine synthase (Q18CL7; by sequence model)
- Clostridium acetobutylicum (strain ATCC 824 / DSM 792 / JCM 1419 / IAM 19013 / LMG 5710 / NBRC 13948 / NRRL B-527 / VKM B-1787 / 2291 / W): metK, S-adenosylmethionine synthase (Q97F85; by sequence model)
- Clostridium botulinum (strain ATCC 19397 / Type A): metK, S-adenosylmethionine synthase (A7FQI8; by sequence model)
- Clostridium botulinum (strain Alaska E43 / Type E3): metK, S-adenosylmethionine synthase (B2UZL0; by sequence model)
- Clostridium botulinum (strain Eklund 17B / Type B): metK, S-adenosylmethionine synthase (B2TK10; by sequence model)
- Clostridium botulinum (strain Hall / ATCC 3502 / NCTC 13319 / Type A): metK, S-adenosylmethionine synthase (A5HY62; by sequence model)
- Clostridium botulinum (strain Kyoto / Type A2): metK, S-adenosylmethionine synthase (C1FQQ5; by sequence model)
- Clostridium botulinum (strain Langeland / NCTC 10281 / Type F): metK, S-adenosylmethionine synthase (A7G9S1; by sequence model)
- Clostridium botulinum (strain Loch Maree / Type A3): metK, S-adenosylmethionine synthase (B1KST9; by sequence model)
- Clostridium botulinum (strain Okra / Type B1): metK, S-adenosylmethionine synthase (B1IE45; by sequence model)
- Clostridium novyi (strain NT): metK, S-adenosylmethionine synthase (A0Q2Y4; by sequence model)
- Clostridium perfringens (strain ATCC 13124 / DSM 756 / JCM 1290 / NCIMB 6125 / NCTC 8237 / Type A): metK, S-adenosylmethionine synthase (Q0TND4; by sequence model)
- Clostridium perfringens (strain SM101 / Type A): metK, S-adenosylmethionine synthase (Q0SR05; by sequence model)
- Clostridium tetani (strain Massachusetts / E88): metK, S-adenosylmethionine synthase (Q898W7; by sequence model)
- Colwellia psychrerythraea (strain 34H / ATCC BAA-681) (Vibrio psychroerythus): metK, S-adenosylmethionine synthase (Q486L6; by sequence model)
- Corynebacterium aurimucosum (strain ATCC 700975 / DSM 44827 / CIP 107346 / CN-1) (Corynebacterium nigricans): metK, S-adenosylmethionine synthase (C3PG24; by sequence model)
- Corynebacterium diphtheriae (strain ATCC 700971 / NCTC 13129 / Biotype gravis): metK, S-adenosylmethionine synthase (P61945; by sequence model)
- Corynebacterium efficiens (strain DSM 44549 / YS-314 / AJ 12310 / JCM 11189 / NBRC 100395): metK, S-adenosylmethionine synthase (Q8FT48; by sequence model)
- Corynebacterium glutamicum (strain ATCC 13032 / DSM 20300 / JCM 1318 / BCRC 11384 / CCUG 27702 / LMG 3730 / NBRC 12168 / NCIMB 10025 / NRRL B-2784 / 534): metK, S-adenosylmethionine synthase (Q9K5E4; by sequence model)
- Corynebacterium jeikeium (strain K411): metK, S-adenosylmethionine synthase (Q4JVH7; by sequence model)
- Corynebacterium kroppenstedtii (strain DSM 44385 / JCM 11950 / CIP 105744 / CCUG 35717): metK, S-adenosylmethionine synthase (C4LIT2; by sequence model)
- Corynebacterium urealyticum (strain ATCC 43042 / DSM 7109): metK, S-adenosylmethionine synthase (B1VDN7; by sequence model)
- Coxiella burnetii (strain CbuG_Q212) (Coxiella burnetii (strain Q212)): metK, S-adenosylmethionine synthase (B6J3Q9; by sequence model)
- Coxiella burnetii (strain CbuK_Q154) (Coxiella burnetii (strain Q154)): metK, S-adenosylmethionine synthase (B6J6H0; by sequence model)
- Coxiella burnetii (strain Dugway 5J108-111): metK, S-adenosylmethionine synthase (A9KD87; by sequence model)
- Coxiella burnetii (strain RSA 331 / Henzerling II): metK, S-adenosylmethionine synthase (A9N9E2; by sequence model)
- Coxiella burnetii (strain RSA 493 / Nine Mile phase I): metK, S-adenosylmethionine synthase (Q83A78; by sequence model)
- Crocosphaera subtropica (strain ATCC 51142 / BH68) (Cyanothece sp. (strain ATCC 51142)): metK, S-adenosylmethionine synthase (B1WZM0; by sequence model)
- Cronobacter sakazakii (strain ATCC BAA-894) (Enterobacter sakazakii): metK, S-adenosylmethionine synthase (A7MJQ6; by sequence model)
- Cupriavidus metallidurans (strain ATCC 43123 / DSM 2839 / NBRC 102507 / CH34) (Ralstonia metallidurans): metK, S-adenosylmethionine synthase (Q1LS34; by sequence model)
- Cupriavidus necator (strain ATCC 17699 / DSM 428 / KCTC 22496 / NCIMB 10442 / H16 / Stanier 337) (Ralstonia eutropha): metK, S-adenosylmethionine synthase (Q0KF39; by sequence model)
- Cupriavidus pinatubonensis (strain JMP 134 / LMG 1197) (Cupriavidus necator (strain JMP 134)): metK, S-adenosylmethionine synthase (Q476V0; by sequence model)
- Cutibacterium acnes (strain DSM 16379 / KPA171202) (Propionibacterium acnes): metK, S-adenosylmethionine synthase (Q6A8H3; by sequence model)
- Cyanothece sp. (strain PCC 7425 / ATCC 29141): metK, S-adenosylmethionine synthase (B8HWM0; by sequence model)
- Cytophaga hutchinsonii (strain ATCC 33406 / DSM 1761 / CIP 103989 / NBRC 15051 / NCIMB 9469 / D465): metK, S-adenosylmethionine synthase (Q11PM7; by sequence model)
- Daucus carota (Wild carrot): SAMS2, S-adenosylmethionine synthase 2 (Q56TU3; by similarity); SAMS1, S-adenosylmethionine synthase 1 (Q56TU4; by similarity)
- Dechloromonas aromatica (strain RCB): metK, S-adenosylmethionine synthase (Q47JN4; by sequence model)
- Dehalococcoides mccartyi (strain ATCC BAA-2100 / JCM 16839 / KCTC 5957 / BAV1): metK, S-adenosylmethionine synthase (A5FRV2; by sequence model)
- Dehalococcoides mccartyi (strain ATCC BAA-2266 / KCTC 15142 / 195) (Dehalococcoides ethenogenes (strain 195)): metK, S-adenosylmethionine synthase (Q3Z943; by sequence model)
- Dehalococcoides mccartyi (strain CBDB1): metK, S-adenosylmethionine synthase (Q3ZZN7; by sequence model)
- Deinococcus deserti (strain DSM 17065 / CIP 109153 / LMG 22923 / VCD115): metK, S-adenosylmethionine synthase (C1CY25; by sequence model)
- Deinococcus geothermalis (strain DSM 11300 / CIP 105573 / AG-3a): metK, S-adenosylmethionine synthase (Q1J1P4; by sequence model)
- Deinococcus radiodurans (strain ATCC 13939 / DSM 20539 / JCM 16871 / CCUG 27074 / LMG 4051 / NBRC 15346 / NCIMB 9279 / VKM B-1422 / R1): metK, S-adenosylmethionine synthase (Q9RWM6; by sequence model)
- Delftia acidovorans (strain DSM 14801 / SPH-1): metK, S-adenosylmethionine synthase (A9BXF7; by sequence model)
- Dendrobium crumenatum (Tropical pigeon orchid): SAMS, S-adenosylmethionine synthase (Q944U4; by similarity)
- Desulfitobacterium hafniense (strain DSM 10664 / DCB-2): metK, S-adenosylmethionine synthase (B8FSB9; by sequence model)
- Desulforamulus reducens (strain ATCC BAA-1160 / DSM 100696 / MI-1) (Desulfotomaculum reducens): metK, S-adenosylmethionine synthase (A4J945; by sequence model)
- Desulforudis audaxviator (strain MP104C): metK, S-adenosylmethionine synthase (B1I6C4; by sequence model)
- Desulfosudis oleivorans (strain DSM 6200 / JCM 39069 / Hxd3) (Desulfococcus oleovorans): metK, S-adenosylmethionine synthase (A8ZYC8; by sequence model)
- Desulfotalea psychrophila (strain LSv54 / DSM 12343): metK, S-adenosylmethionine synthase (Q6AQ43; by sequence model)
- Dianthus caryophyllus (Carnation) (Clove pink): SAM2, S-adenosylmethionine synthase 2 (P24260; by similarity)
- Dichelobacter nodosus (strain VCS1703A): metK, S-adenosylmethionine synthase (A5EY13; by sequence model)
- Dictyostelium discoideum (Social amoeba): metK, S-adenosylmethionine synthase (Q54F07; by similarity)
- Drosophila melanogaster (Fruit fly): Sams, S-adenosylmethionine synthase (P40320; by similarity)
- Ectopseudomonas mendocina (strain ymp) (Pseudomonas mendocina): metK, S-adenosylmethionine synthase (A4XPF8; by sequence model)
- Edwardsiella ictaluri (strain 93-146): metK, S-adenosylmethionine synthase (C5BAV4; by sequence model)
- Elaeagnus umbellata (Autumn olive) (Elaeagnus crispa): SAMS2, S-adenosylmethionine synthase 2 (Q9AT55; by similarity); SAMS1, S-adenosylmethionine synthase 1 (Q9AT56; by similarity)
- Enterobacter sp. (strain 638): metK, S-adenosylmethionine synthase (A4WE78; by sequence model)
- Enterococcus faecalis (strain ATCC 700802 / V583): metK, S-adenosylmethionine synthase (Q837P9; by sequence model)
- Erwinia tasmaniensis (strain DSM 17950 / CFBP 7177 / CIP 109463 / NCPPB 4357 / Et1/99): metK, S-adenosylmethionine synthase (B2VF06; by sequence model)
- Erythrobacter litoralis (strain HTCC2594): metK, S-adenosylmethionine synthase (Q2N5U2; by sequence model)
- Escherichia coli (strain 55989 / EAEC): metK, S-adenosylmethionine synthase (B7LFK4; by sequence model)
- Escherichia coli (strain ATCC 8739 / DSM 1576 / NBRC 3972 / NCIMB 8545 / WDCM 00012 / Crooks): metK, S-adenosylmethionine synthase (B1IT65; by sequence model)
- Escherichia coli (strain K12 / DH10B): metK, S-adenosylmethionine synthase (B1XFA4; by sequence model)
- Escherichia coli (strain K12 / MC4100 / BW2952): metK, S-adenosylmethionine synthase (C5A0L1; by sequence model)
- Escherichia coli (strain SE11): metK, S-adenosylmethionine synthase (B6I780; by sequence model)
- Escherichia coli (strain SMS-3-5 / SECEC): metK, S-adenosylmethionine synthase (B1LDF1; by sequence model)
- Escherichia coli O127:H6 (strain E2348/69 / EPEC): metK, S-adenosylmethionine synthase (B7UHY9; by sequence model)
- Escherichia coli O139:H28 (strain E24377A / ETEC): metK, S-adenosylmethionine synthase (A7ZR64; by sequence model)
- Escherichia coli O157:H7: metK, S-adenosylmethionine synthase (P0A819; by sequence model)
- Escherichia coli O157:H7 (strain EC4115 / EHEC): metK, S-adenosylmethionine synthase (B5YQD9; by sequence model)
- Escherichia coli O17:K52:H18 (strain UMN026 / ExPEC): metK, S-adenosylmethionine synthase (B7N7J5; by sequence model)
- Escherichia coli O6:H1 (strain CFT073 / ATCC 700928 / UPEC): metK, S-adenosylmethionine synthase (P0A818; by sequence model)
- Escherichia coli O6:K15:H31 (strain 536 / UPEC): metK, S-adenosylmethionine synthase (Q0TDR0; by sequence model)
- Escherichia coli O7:K1 (strain IAI39 / ExPEC): metK, S-adenosylmethionine synthase (B7NI05; by sequence model)
- Escherichia coli O8 (strain IAI1): metK, S-adenosylmethionine synthase (B7LYX2; by sequence model)
- Escherichia coli O9:H4 (strain HS): metK, S-adenosylmethionine synthase (A8A481; by sequence model)
- Escherichia fergusonii (strain ATCC 35469 / DSM 13698 / CCUG 18766 / IAM 14443 / JCM 21226 / LMG 7866 / NBRC 102419 / NCTC 12128 / CDC 0568-73): metK, S-adenosylmethionine synthase (B7LPQ9; by sequence model)
- Fervidobacterium nodosum (strain ATCC 35602 / DSM 5306 / Rt17-B1): metK, S-adenosylmethionine synthase (A7HJA9; by sequence model)
- Finegoldia magna (strain ATCC 29328 / DSM 20472 / WAL 2508) (Peptostreptococcus magnus): metK, S-adenosylmethionine synthase (B0S2I6; by sequence model)
- Flavobacterium johnsoniae (strain ATCC 17061 / DSM 2064 / JCM 8514 / BCRC 14874 / CCUG 350202 / NBRC 14942 / NCIMB 11054 / UW101) (Cytophaga johnsonae): metK, S-adenosylmethionine synthase (A5FJU1; by sequence model)
- Flavobacterium psychrophilum (strain ATCC 49511 / DSM 21280 / CIP 103535 / JIP02/86): metK, S-adenosylmethionine synthase (A6GWA9; by sequence model)
- Francisella philomiragia subsp. philomiragia (strain ATCC 25017 / CCUG 19701 / FSC 153 / O#319-036): metK, S-adenosylmethionine synthase (B0TX15; by sequence model)
- Francisella tularensis subsp. holarctica (strain FTNF002-00 / FTA): metK, S-adenosylmethionine synthase (A7NEB4; by sequence model)
- Francisella tularensis subsp. holarctica (strain LVS): metK, S-adenosylmethionine synthase (Q2A1N2; by sequence model)
- Francisella tularensis subsp. holarctica (strain OSU18): metK, S-adenosylmethionine synthase (Q0BKD0; by sequence model)
